Protein: SNW1 (SNW domain containing 1)
Species: Homo sapiens
Database: PhosphoSitePlus regulatory sites
Protein type: Nuclear receptor co-regulator; Spliceosome; Transcription, coactivator/corepressor
UniProt: Q13573

Modified sites with a known effect (1):
- Y292 phosphorylation: AKLAEALyIADRKAR | domain SKIP_SNW | function: molecular association, regulation | process: transcription, induced | protein binding: SMAD3 (induced) | note: enhances TGF-beta-induced Smad3 transcriptional activitation | PMID 28666867
